A drug

Properties
* Formula: C10H16N8S2
* Exact mass: 312.0939
* Mol weight: 312.42

Efficacy
* Anti-ulcerative, H2 receptor antagonist

Targets
* HRH2

Pathways of the targets
* Neuroactive ligand-receptor interaction (hsa04080)
* Gastric acid secretion (hsa04971)

Interactions
* Drug interaction

Class
* Gastrointestinal agent
* DG01975  Agents for peptic ulcer
* DG01481  Histamine receptor H2 antagonist

Name of this drug: Tiotidine (USAN/INN)
KEGG drug D06157

Classification
* Drug groups > Gastrointestinal agent > DG01975  Agents for peptic ulcer > DG01481  Histamine receptor H2 antagonist
* Target-based classification of drugs > G Protein-coupled receptors > Rhodopsin family > Histamine > HRH2

Cross-references
* CAS: 69014-14-8
* PubChem: 47207815
* LigandBox: D06157
* J-GLOBAL: J19.135C
